# Methionine
KEGG compound C01733
Also called: 2-Amino-4-(methylthio)butyric acid

## Properties
- Formula: C5H11NO2S
- Exact mass: 149.0511
- Mol weight: 149.21

## Comment
- Same as: D04983

## Cross-references
- CAS: 59-51-8
- PubChem: 4869
- ChEBI: 16811
- J-GLOBAL: J215.361K
